Organism: Homo sapiens
Source: CollecTRI
Content: signed transcription factor to target gene interactions collected from curated and text-mined resources

Targets with no sign in the literature, counted as activated by default (5):
- LTF (lactotransferrin): ExTRI; PMID 9516153
- AKR1C1 (aldo-keto reductase family 1 member C1): ExTRI; PMID 20338228
- CGRRF1 (cell growth regulator with ring finger domain 1): ExTRI; PMID 12070015
- MAPK14 (mitogen-activated protein kinase 14): ExTRI; PMID 19893488
- CYP2C9 (cytochrome P450 family 2 subfamily C member 9): ExTRI; PMID 8060996

Transcription factor: SUPT20H (SPT20 homolog, SAGA complex component)
